E3 ubiquitin-protein ligase CHFR
KEGG ortholog K10644
Symbol: CHFR
EC: 2.3.2.27

[Functional classification]
KEGG Orthology (KO) > Brite Hierarchies > Protein families: genetic information processing > Ubiquitin system
Enzymes > 2. Transferases > 2.3  Acyltransferases > 2.3.2  Aminoacyltransferases > 2.3.2.27  RING-type E3 ubiquitin transferase
Ubiquitin system > Ubiquitin ligases (E3) > Single Ring-finger type E3 > Other single Ring-finger type E3

[Genes in model organisms]
Homo sapiens (human): CHFR
Mus musculus (house mouse): Chfr
Arabidopsis thaliana (thale cress): AT1G47570
Rattus norvegicus (rat): Chfr
Danio rerio (zebrafish): chfr
Oryza sativa japonica (Japanese rice): 4349917

[References]
Wu J et al. Chfr and RNF8 synergistically regulate ATM activation. Nat Struct Mol Biol 18:761-8 (2011) PMID:21706008
Scolnick DM and Halazonetis TD. Chfr defines a mitotic stress checkpoint that delays entry into metaphase. Nature 406:430-5 (2000) PMID:10935642
